CTSG: pathway-derived functional interactions
Reactome functional interaction network. Organism: Homo sapiens.

- CTSG acts on [activation] PLAUR.
- CTSG acts on [catalysis] AGT, CASP1, IGF1, IGF2, IGFALS, IGFBP3, MMP1.